Organism: Homo sapiens

Regulation collected from pathway and interaction resources:
1. Binding partners, no direction known: COG3 [HINT, HPRD; PMID 11929878, 33961781, 11980916, 15047703]; COG4 [HINT, HPRD, IntAct, SPIKE; PMID 15047703, 33961781, 11929878, 11980916, 16189514]; MTUS2 [HuRI, IntAct; PMID 31515488, 32296183]

Intercellular roles and location: intracellular

Target: COG2
Identifier: Q14746
Protein name: Conserved oligomeric Golgi complex subunit 2